Regulator: NFKB1 (nuclear factor kappa B subunit 1) (part 4 of 7)
Species: Homo sapiens
Database: CollecTRI2
Regulator class: DNA-binding transcription factor
Content: signed links from curated resources and from text mining of abstracts (ExTRI2); counts in brackets are statements of an increase or a decrease

Activated targets, continued:
- MMP7: ExTRI2 (10 up, 1 down); PMID 29249801, 31466523, 28333147, 31299935, 18397859, 26116564, 29731961, 26553362 and 3 more
- MMP8: ExTRI2 (14 up, 0 down); PMID 36005758, 31279213, 26848572, 36608565, 28009484, 27050077, 36040233, 29071384 and 6 more
- MMP9 (matrix metallopeptidase 9): ExTRI2, TRRUST, TFactS, DoRothEA_A (971 up, 74 down); PMID 10359016, 12193473, 14600595, 15536164, 16014933, 16687076, 17121934, 17174275 and 878 more
- MMRN1: ExTRI2; PMID 34152691
- MOB1A: ExTRI2; PMID 10409110
- MPO: ExTRI2 (3 up, 1 down); PMID 33658823, 29361881, 12064806, 24276753, 31444274
- MPST: ExTRI2; PMID 28877979
- MS4A1: ExTRI2; PMID 26283682, 32482755
- MSI1: ExTRI2; PMID 33576874
- MSR1 (macrophage scavenger receptor 1): ExTRI2 (4 up, 4 down); PMID 22436638, 28367625, 23939398, 35053345, 17173973
- MSRA: ExTRI2; PMID 33658823
- MST1 (macrophage stimulating 1): ExTRI2; PMID 34318610
- MSTN: ExTRI2 (12 up, 3 down); PMID 24145431, 28928419, 21282204, 19218333, 24454989, 17261282, 34212132, 28556540 and 5 more
- MSX2: ExTRI2 (4 up, 0 down); PMID 20004646, 20440096
- MT1M: ExTRI2; PMID 15638028
- MT2A: ExTRI2; PMID 19540330
- MT3: ExTRI2; PMID 12673201
- MTA1: ExTRI2 (4 up, 1 down); PMID 20010875, 27320813, 20519513, 20022949, 37892177, 31682847
- MTDH: ExTRI2 (7 up, 1 down); PMID 29505090, 31054476, 19740331, 28927747, 30227879, 24855648, 26683226, 28404980
- MTHFR: ExTRI2; PMID 18065414, 16274753
- MTOR (mechanistic target of rapamycin kinase): ExTRI2 (5 up, 1 down); PMID 16857678, 26771918, 19435890, 32771559, 33289098, 34547324, 29367109
- MUC1: ExTRI2 (4 up, 1 down); PMID 20962044, 38036963, 28901525, 25331202, 29807357, 19706766, 36516884
- MUC16: ExTRI2 (5 up, 0 down); PMID 26918940, 33456530, 33056994
- MUC2: ExTRI2, TRRUST (19 up, 0 down); PMID 12686724, 18176092, 24006894, 12237307, 18765724, 30747230, 15665513, 20198339 and 4 more
- MUC4: ExTRI2 (3 up, 0 down); PMID 36615255, 26010124
- MUC5AC (mucin 5AC, oligomeric mucus/gel-forming): ExTRI2, TRRUST (92 up, 4 down); PMID 19841186, 24487386, 29644902, 28024734, 19852193, 29604272, 34421304, 21229383 and 58 more
- MUC5B (mucin 5B, oligomeric mucus/gel-forming): ExTRI2, TRRUST (17 up, 1 down); PMID 20935193, 24885580, 32724493, 30857636, 26057585, 18091336, 36615255, 26010124 and 2 more
- MUC6: ExTRI2, TRRUST (2 up, 0 down); PMID 15979574
- MUC7 (mucin 7, secreted): ExTRI2; PMID 16778149
- MUL1: ExTRI2 (2 up, 0 down); PMID 23835952, 36696895
- MVP: ExTRI2 (2 up, 0 down); PMID 22318991, 31044552
- MX1: ExTRI2 (5 up, 0 down); PMID 31520792, 22940568, 26906558, 32043302
- MYB: ExTRI2, TFactS, DoRothEA_A (5 up, 0 down); PMID 10602492, 25853889, 23868181, 7706314, 9694711, 9596659, 9362453
- MYC: ExTRI2, TRRUST, TFactS, GEREDB, NTNU Curated, DoRothEA_A (97 up, 15 down); PMID 17018379, 18566231, 11114727, 12894581, 17673602, 17944672, 18184402, 19469019 and 170 more
- MYCN: ExTRI2 (3 up, 0 down); PMID 24213573, 29581860, 20025076
- MYD88: ExTRI2 (7 up, 3 down); PMID 29375693, 20702415, 35652821, 31692058, 32179652, 19723087, 37917301, 29891112 and 5 more
- MYH7: ExTRI2 (2 up, 0 down); PMID 24855642
- MYLK: ExTRI2, GEREDB (13 up, 0 down); PMID 18363837, 31688605, 21135124, 26287999, 16474009, 33826658, 16835238, 27983476 and 2 more
- MYLK3: ExTRI2 (9 up, 1 down); PMID 31354386, 37815169, 19131801, 25333338, 34251297, 22228679, 18390750, 33759516 and 3 more
- MYOC (myocilin): ExTRI2 (2 up, 0 down); PMID 26396484
- MYOG: ExTRI2 (2 up, 1 down); PMID 28885620, 21130124, 15893971
- MYOZ1: Pavlidis2021; PMID 17341303
- MYOZ2: ExTRI2, Pavlidis2021 (2 up, 0 down); PMID 17341303
- NAB2: ExTRI2; PMID 23287717
- NAMPT: ExTRI2, TRRUST (10 up, 3 down); PMID 16701870, 21694775, 21664630, 24459190, 23670349, 22186408
- NANOG: ExTRI2 (3 up, 0 down); PMID 25348805, 23437124, 34755264, 20882529, 32329191, 30606669
- NAPSB: ExTRI2; PMID 15163399
- NAT10: ExTRI2; PMID 36939377
- NCALD: ExTRI2; PMID 37770991
- NCAM1: ExTRI2, TRRUST (3 up, 0 down); PMID 19091137, 12694399
- NCF1: ExTRI2 (6 up, 0 down); PMID 35244380, 18523147, 23527155, 17537988, 26116564, 26866925
- NCF2: ExTRI2 (2 up, 0 down); PMID 18523147, 17537988, 26116564
- NCR1: ExTRI2; PMID 19229052
- NCR2: ExTRI2; PMID 27923702
- NCS1: ExTRI2 (3 up, 0 down); PMID 32239615
- NDRG2: ExTRI2 (2 up, 1 down); PMID 22138128, 31295529, 25823664
- NEAT1: ExTRI2 (4 up, 0 down); PMID 29788922, 29138341, 30362505
- NEDD4: ExTRI2 (3 up, 0 down); PMID 31690112, 16928772, 28128446
- NEK2: ExTRI2; PMID 35031599
- NEK7: ExTRI2; PMID 31787755
- NELFCD (negative elongation factor complex member C/D): ExTRI2; PMID 21502401
- NEU1: ExTRI2; PMID 32686743
- NEURL3: ExTRI2; PMID 35792897
- NFAT5: ExTRI2 (2 up, 0 down); PMID 28356704, 36068919, 24043824
- NFATC1: ExTRI2 (59 up, 2 down); PMID 25179582, 26420323, 34469786, 28088947, 17098490, 34566650, 15765185, 29698379 and 53 more
- NFATC4: ExTRI2; PMID 23518069
- NFE2L2: ExTRI2 (16 up, 8 down); PMID 33461143, 28150717, 23077289, 20011043, 32745764, 30272289, 35186957, 34764818 and 18 more
- NFIA: ExTRI2; PMID 27994064
- NFKB1: ExTRI2, HTRI, TRRUST (25 up, 4 down); PMID 14570916, 19469019, 9417120, 11112449, 30828084, 1740105, 8454856, 9190210 and 31 more
- NFKB2: ExTRI2 (8 up, 2 down); PMID 20811049, 7541912, 32698440, 18398488, 22290873, 22624040, 33658823, 19723087 and 9 more
- NFKBIA: ExTRI2, TRRUST, IntAct, DoRothEA_A (123 up, 44 down); PMID 12885753, 11744993, 10454561, 15499023, 17876798, 17709515, 20696914, 11752219 and 197 more
- NFKBIB: ExTRI2 (5 up, 0 down); PMID 16792530, 28195197, 15185841, 28448456, 15923614
- NFKBIE (NFKB inhibitor epsilon): ExTRI2 (3 up, 0 down); PMID 15722553, 16735576, 24798100, 9405619
- NFKBIZ: ExTRI2, TRRUST (26 up, 1 down); PMID 20220144, 12831461, 25876660, 30614571, 12565889, 30224457, 26711529, 15522867 and 20 more
- NGB: ExTRI2, NTNU Curated (6 up, 0 down); PMID 22239089, 30010125, 23190172
- NGF (nerve growth factor): ExTRI2 (19 up, 2 down); PMID 16549052, 9453564, 29844123, 25296021, 30260705, 20391021, 26668319, 30721702 and 7 more
- NGFR: ExTRI2 (12 up, 0 down); PMID 26622576, 19570027, 27462428, 34755264, 18006062, 12221085, 27437725, 36273237
- NKILA (NF-kappaB interacting lncRNA): ExTRI2 (2 up, 0 down); PMID 29573243, 31639408, 34658787, 33979709, 25759022, 36463340, 33093650, 30144973 and 2 more
- NKX2-1: ExTRI2; PMID 30186235
- NKX3-1: ExTRI2; PMID 26046794, 20388792
- NLRC5: ExTRI2 (3 up, 0 down); PMID 37738976, 25820389, 25919455
- NLRP1: ExTRI2 (9 up, 0 down); PMID 32922182, 37043073, 28092085, 30286036, 30560913
- NLRP12: ExTRI2; PMID 34956178
- NLRP2 (NLR family pyrin domain containing 2): ExTRI2, TRRUST (5 up, 0 down); PMID 18056399, 32283293
- NLRP3: ExTRI2 (120 up, 14 down); PMID 22569257, 33019975, 36133743, 22295065, 26968633, 36974722, 23880858, 32582954 and 126 more
- NOD2: ExTRI2, TRRUST, TFactS, DoRothEA_A (22 up, 0 down); PMID 12671897, 20436512, 12194982, 25917637, 18092345, 35652821, 16757890, 25705128 and 9 more
- NOLC1: ExTRI2, TRRUST, DoRothEA_A (4 up, 0 down); PMID 21266110, 33490086
- NORAD (non-coding RNA activated by DNA damage): ExTRI2; PMID 35412486
- NOS1: ExTRI2, TRRUST, GOA, DoRothEA_A (13 up, 0 down); PMID 17081374, 23811396, 17250678, 17082483, 18508038, 33722737, 32823226, 29858554 and 2 more
- NOS2: ExTRI2, TRRUST, TFactS, Pavlidis2021, DoRothEA_A (1250 up, 64 down); PMID 15350552, 17081374, 17720813, 18057724, 11438703, 15170030, 16283237, 16318585 and 1146 more
- NOS3: ExTRI2, HTRI, TRRUST, DoRothEA_A (25 up, 22 down); PMID 18397880, 17081374, 17644577, 24769202, 32702443, 11996947, 23266106, 16157693 and 29 more
- NOTCH1: ExTRI2 (13 up, 2 down); PMID 24970818, 36593298, 28747631, 20814569, 37821650, 32489699, 23160004, 11279141 and 5 more
- NOTCH2: ExTRI2 (2 up, 0 down); PMID 23589286, 26018735, 20643108
- NOTCH3: ExTRI2 (2 up, 0 down); PMID 29751972
- NOX1: ExTRI2 (15 up, 1 down); PMID 20457132, 23071493, 33757467, 28363602, 18817866, 14978110, 30009828, 23731528 and 4 more
- NOX4: ExTRI2, TRRUST (23 up, 1 down); PMID 20622120, 26297216, 24946933, 22572850, 20457132, 33757467, 25557278, 23306835 and 13 more
- NOX5: ExTRI2, TRRUST (2 up, 0 down); PMID 22348975, 21750116
- NPC2: ExTRI2 (2 up, 0 down); PMID 30091016
- NPHS1 (NPHS1 adhesion molecule, nephrin): ExTRI2 (4 up, 2 down); PMID 21980157, 31638199, 29115406, 25411248, 28228401, 26160339
- NPPB: ExTRI2, TRRUST, SIGNOR (3 up, 0 down); PMID 15837525, 21900689, 37551283, 10587524
- NPTX1: ExTRI2 (3 up, 0 down); PMID 32255252
- NPY1R: TFactS
- NR3C2: ExTRI2 (2 up, 1 down); PMID 30769772, 36337050, 11097174
- NR4A1: ExTRI2, NTNU Curated; PMID 18996961, 15964844
- NR4A2: ExTRI2, NTNU Curated (10 up, 0 down); PMID 11884470, 22188298, 22674155, 19923853, 27036119, 16339277
- NRCAM: ExTRI2; PMID 10828070
- NRF1: ExTRI2, TRRUST (4 up, 0 down); PMID 20587593, 36738378, 29801148, 38023353
- NRG1: ExTRI2 (4 up, 0 down); PMID 18082154, 27918433, 37520965
- NRP2: ExTRI2 (2 up, 0 down); PMID 29671604, 37946610
- NTF3: ExTRI2 (3 up, 0 down); PMID 23185507, 31246323
- NTN1: ExTRI2 (11 up, 0 down); PMID 18692059, 20305387, 25824964, 19721007, 26393880, 33282228
- NTRK2: ExTRI2 (2 up, 0 down); PMID 32775002, 23185507
- NTSR1 (neurotensin receptor 1): ExTRI2; PMID 17947706
- NUAK2: ExTRI2; PMID 15345718
- NUP62: ExTRI2 (7 up, 0 down); PMID 28082672, 36581625, 27308507, 22264792, 28574503, 34488443, 9762895, 17395976 and 2 more
- OASL: ExTRI2; PMID 29959281
- ODAM: ExTRI2; PMID 34787682
- ODC1: ExTRI2 (3 up, 0 down); PMID 15240510, 33542926, 36061341, 22579641, 17234720
- OGA: ExTRI2; PMID 34384759
- OGDHL (oxoglutarate dehydrogenase L): ExTRI2; PMID 38174113
- OIP5: ExTRI2 (2 up, 0 down); PMID 37993335
- OLFM4: ExTRI2, TRRUST (4 up, 1 down); PMID 18764868, 19908244, 20534456, 32996122, 29740203, 25400027, 33490652
- OLR1: ExTRI2, TRRUST (35 up, 3 down); PMID 15001526, 24615033, 25135647, 16484599, 30807932, 21544615, 15346645, 12829655 and 21 more
- OPA1: ExTRI2 (2 up, 0 down); PMID 23453807, 32315597
- OPTN: ExTRI2, TRRUST (8 up, 0 down); PMID 19340308, 23811275, 18485006
- OR5B21: ExTRI2; PMID 34917897
- ORAI1: ExTRI2 (19 up, 0 down); PMID 23846758, 30453283, 22110130, 29807219, 22031864, 22682960, 25849886, 30504710 and 5 more
- ORM1: ExTRI2 (2 up, 0 down); PMID 25264156, 31930291
- OSCAR: ExTRI2; PMID 23817038
- OSM: ExTRI2 (3 up, 1 down); PMID 36829975, 35011361, 36903664, 35723323
- OXSR1: ExTRI2; PMID 35751788
- OXTR: ExTRI2 (8 up, 0 down); PMID 28049625, 16569740, 16888077, 24890751, 19282364
- P2RY12: ExTRI2 (2 up, 0 down); PMID 35241769, 34748820
- P4HA2: ExTRI2; PMID 31278071
- PACERR: ExTRI2; PMID 35136486, 31639408, 34658787, 33093650, 34410580
- PANX1: ExTRI2; PMID 32312847
- PANX3: ExTRI2; PMID 24917574
- PAPPA: ExTRI2 (3 up, 0 down); PMID 16269458, 22997483
- PARP1: ExTRI2 (10 up, 0 down); PMID 27791122, 20035051, 23652727, 30559256, 36414111, 35791892, 35049931, 22567084 and 3 more
- PAWR: ExTRI2 (2 up, 0 down); PMID 20186924, 24503536
- PAX6: ExTRI2; PMID 26243725
- PAX7: ExTRI2; PMID 24084740
- PAX8: ExTRI2 (2 up, 0 down); PMID 29407436, 30186235
- PCDH7 (protocadherin 7): ExTRI2; PMID 12221085
- PCDHB17P: ExTRI2; PMID 34350110
- PCNA (proliferating cell nuclear antigen): ExTRI2 (5 up, 1 down); PMID 24133577, 26310932, 30074282, 19724678, 23559092, 26987391, 24522113, 26667450 and 3 more
- PCSK9: ExTRI2 (2 up, 1 down); PMID 31593224, 33760160, 26092101, 25490141, 35930089
- PDCD1: ExTRI2 (2 up, 0 down); PMID 30228953
- PDCD10: ExTRI2; PMID 20854465
- PDCD1LG2: ExTRI2 (4 up, 0 down); PMID 34957697, 26162855
- PDCD5 (programmed cell death 5): NTNU Curated; PMID 24343129
- PDE5A: ExTRI2; PMID 26108184
- PDGFA: ExTRI2, GEREDB (4 up, 0 down); PMID 14573617
- PDGFB: ExTRI2, TFactS, DoRothEA_A (13 up, 0 down); PMID 15175554, 22004089, 32078184, 11940383, 37756381, 15735680, 11758217, 29627723 and 1 more
- PDGFD: ExTRI2; PMID 23187740
- PDGFRA: ExTRI2 (6 up, 0 down); PMID 19648113, 35365618, 20617572, 20583210
- PDGFRB (platelet derived growth factor receptor beta): NTNU Curated; PMID 19763735
- PDLIM1: ExTRI2; PMID 33658823
- PDLIM2: ExTRI2; PMID 34713769
- PDLIM7: ExTRI2 (6 up, 2 down); PMID 19279104, 25396119, 19019967, 31265948, 9160892
- PDPK1: ExTRI2; PMID 28109078
- PEA15: ExTRI2; PMID 11279141
- PECAM1: ExTRI2, TFactS (7 up, 3 down); PMID 18393821, 10640752, 16565384, 32724121, 21378024, 24522113, 11891271, 26667450 and 5 more
- PELI1: ExTRI2 (2 up, 0 down); PMID 20167875, 29860626, 36646143
- PENK: ExTRI2 (3 up, 0 down); PMID 11595755, 1990263
- PERP: ExTRI2; PMID 34649141
- PF4: ExTRI2; PMID 30267476
- PFKFB3: ExTRI2; PMID 30785217, 34804360
- PFKM: ExTRI2; PMID 32156725
- PFN1: ExTRI2; PMID 33039053
- PGF: ExTRI2 (4 up, 0 down); PMID 16164411, 18258238, 26167115, 23872401, 21264946, 32878300
- PGLYRP1: ExTRI2 (3 up, 0 down); PMID 18035491, 15839897
- PGLYRP2: ExTRI2, TRRUST; PMID 16714290
- PGP: ExTRI2 (34 up, 11 down); PMID 20813675, 29115482, 25478729, 27158936, 32203206, 33556581, 24530447, 29911380 and 32 more
- PHLPP1: ExTRI2 (2 up, 0 down); PMID 29940243
- PI3: ExTRI2 (3 up, 0 down); PMID 11472979, 33762327
- PID1: ExTRI2 (3 up, 0 down); PMID 23927930, 28400607
- PIGR: ExTRI2, HTRI, TRRUST, TFactS, DoRothEA_A (14 up, 2 down); PMID 10803841, 11714807, 14678201, 26239418, 21451502, 15265917, 20450283, 15972671 and 2 more
- PIK3CA: ExTRI2; PMID 37687774, 18335034, 29169370, 33400797
- PIK3CD: ExTRI2 (3 up, 0 down); PMID 34357463, 15501956, 36672142, 27182285
- PIK3R1: ExTRI2; PMID 31660072
- PIM1: ExTRI2 (7 up, 0 down); PMID 30809095, 36446848, 19895669, 36223640, 28193872, 11777968
- PIM2: ExTRI2 (5 up, 0 down); PMID 35802648, 21475253, 11279141, 32273474, 15342391, 15548703
- PIM3: ExTRI2; PMID 28833639
- PINK1: ExTRI2 (7 up, 0 down); PMID 30250007, 25108683, 28580603, 25987559
- PIR: ExTRI2; PMID 21801495
- PITX3: ExTRI2; PMID 21900559
- PKM: ExTRI2 (8 up, 0 down); PMID 29351852, 23123196, 34499120, 26172294, 25778902, 30528714, 25748049, 29499942
- PKNOX1: ExTRI2 (2 up, 0 down); PMID 26453063
- PLA2G10: ExTRI2; PMID 15157676
- PLA2G1B: ExTRI2 (4 up, 0 down); PMID 20399900, 21520062, 14683686, 27852976, 20069553, 22791165
- PLA2G2A: ExTRI2, TRRUST, TFactS (2 up, 0 down); PMID 11899260, 19850938, 22831644
- PLA2G4A: ExTRI2 (30 up, 0 down); PMID 20069553, 19280714, 26593914, 15358156, 21520062, 21702012, 27932980, 24616552 and 9 more
- PLA2G4C: NTNU Curated; PMID 22082005
- PLA2G6: ExTRI2; PMID 22791165
- PLA2G7: ExTRI2 (2 up, 0 down); PMID 25836672, 26018800, 32949605
- PLAG1: ExTRI2; PMID 20388792
- PLAU: ExTRI2, TRRUST, TFactS, DoRothEA_A (112 up, 11 down); PMID 11689575, 17407600, 20352621, 20204677, 23597113, 20502321, 17724468, 19818349 and 91 more
- PLAUR: ExTRI2, TRRUST, TFactS, DoRothEA_A (52 up, 2 down); PMID 19020743, 12244126, 10824110, 27377703, 29945448, 19818349, 22261521, 21081472 and 23 more
- PLCB2: ExTRI2; PMID 27465150
- PLCD1: ExTRI2 (2 up, 0 down); PMID 14550290
- PLCG1 (phospholipase C gamma 1): ExTRI2; PMID 35367521
- PLCG2: ExTRI2; PMID 12466973, 32646046
- PLD1: ExTRI2 (16 up, 0 down); PMID 20625243, 22890316, 20188462, 21867678, 23689131, 24103753, 18084005, 20473892
- PLD2 (phospholipase D2): ExTRI2 (4 up, 0 down); PMID 33760140, 20188462, 18084005
- PLEK: ExTRI2 (2 up, 1 down); PMID 15047827, 12729920, 11319715
- PLIN1: ExTRI2, TRRUST (3 up, 0 down); PMID 17272828, 24219284
- PLIN2: ExTRI2 (5 up, 0 down); PMID 23072373, 18854426, 26492950, 18037904
- PLK1: ExTRI2 (9 up, 2 down); PMID 21610149, 30642632, 23615397, 26292025, 17452529
- PLK3: ExTRI2 (2 up, 0 down); PMID 15671037
- PLOD1: ExTRI2; PMID 33420370
- PLPP3: ExTRI2 (2 up, 1 down); PMID 31362988, 35383201
- PLPPR4: ExTRI2; PMID 9781666, 11244505, 15185841
- PLXNB1: ExTRI2; PMID 37901456
- PMAIP1: ExTRI2 (8 up, 2 down); PMID 20195489, 22128299, 22090144, 20160496, 24857986, 16705740, 15044535, 27035859 and 1 more
- PML: ExTRI2 (2 up, 0 down); PMID 28515148
- PMP22: ExTRI2; PMID 32174796
- PNCK: ExTRI2; PMID 35535310
- PODXL: ExTRI2; PMID 35930100
- POLB: ExTRI2 (2 up, 0 down); PMID 19491276
- POMC (proopiomelanocortin): ExTRI2 (15 up, 4 down); PMID 14711817, 18715881, 19923853, 23370526, 16921546, 27090011, 20097762, 18329177 and 2 more
- PON1: ExTRI2 (7 up, 0 down); PMID 23791833, 22419429
- POSTN: ExTRI2 (3 up, 1 down); PMID 27920156, 32344006, 36610396
- POU1F1: ExTRI2 (2 up, 0 down); PMID 35443182, 38169564
- POU2AF1 (POU class 2 homeobox associating factor 1): ExTRI2 (3 up, 0 down); PMID 26361887, 23293002
- POU2F1: ExTRI2; PMID 31002917
- POU2F2 (POU class 2 homeobox 2): ExTRI2, TRRUST (6 up, 0 down); PMID 9360945, 26361887, 23293002, 23241883, 16709832, 23989979, 18544347, 26019213 and 1 more
- POU3F1: ExTRI2; PMID 12514737
- POU5F1: ExTRI2 (7 up, 2 down); PMID 32311348, 34739324, 26381429, 23437124, 31871268, 20882529, 23388106, 28339079 and 1 more
- PPARGC1B: ExTRI2 (2 up, 1 down); PMID 27705798, 33423158, 22351927, 30423026
- PPBP: ExTRI2; PMID 16687566
- PPIA: ExTRI2; PMID 36075565
- PPIF: ExTRI2; PMID 37949231
- PPM1D: ExTRI2 (7 up, 2 down); PMID 29367109, 20007970, 27207279, 22037577, 22201816, 34930892
- PPP1R13L: ExTRI2 (3 up, 0 down); PMID 20600029
- PPP1R14A: ExTRI2 (5 up, 0 down); PMID 23275439, 25031021
- PPP1R1A: ExTRI2; PMID 19477908
- PPP1R1B: ExTRI2 (4 up, 0 down); PMID 27590997, 27789656
- PPP3CA: ExTRI2 (4 up, 1 down); PMID 19950293, 22843790, 21711965, 30128877, 21055460, 15044484
- PRAP1: ExTRI2 (19 up, 2 down); PMID 18478929, 28323005, 18397859, 21383699, 24340014, 19165610, 20052673, 29107105 and 11 more
- PRDM1: ExTRI2 (11 up, 5 down); PMID 33109608, 19433448, 19737919, 31276767, 19915049, 23054396, 28878266, 18554885 and 5 more
- PRDM16: ExTRI2; PMID 28885620
- PRDM2: ExTRI2; PMID 20557878
- PRDX2: ExTRI2 (4 up, 0 down); PMID 21902453, 31536951
- PRDX5: ExTRI2; PMID 25748490
- PRF1: NTNU Curated (2 up, 0 down); PMID 12133954, 12700414
- PRKAA1: ExTRI2 (2 up, 0 down); PMID 31841039, 31383772
- PRKAB1: ExTRI2; PMID 20077420
- PRKCA: ExTRI2 (3 up, 0 down); PMID 30450849, 15914563, 25520937, 24730061, 22214923
- PRKCD: ExTRI2 (7 up, 2 down); PMID 22009151, 16483929, 17109817, 21307242, 30828084, 19782747, 12809676, 33815939
- PRKCE: ExTRI2; PMID 21196337
- PRKCQ (protein kinase C theta): ExTRI2 (2 up, 0 down); PMID 35447530
- PRKD1 (protein kinase D1): ExTRI2 (3 up, 0 down); PMID 26230914, 27649783
- PRL: ExTRI2 (2 up, 0 down); PMID 16254029, 12221085
- PRMT1 (protein arginine methyltransferase 1): ExTRI2; PMID 14557285, 26911452
- PRMT5: ExTRI2 (8 up, 0 down); PMID 28087667, 30941147, 31123343, 38156384, 34345285
- PRMT7: ExTRI2; PMID 35288557
- PROKR2: ExTRI2 (2 up, 0 down); PMID 21224062
- PROM1: ExTRI2 (6 up, 0 down); PMID 24572994, 26154152, 36184801, 27208741, 33576874, 29620292
- PROS1: ExTRI2 (3 up, 0 down); PMID 35879775
- PROX1: ExTRI2, TRRUST; PMID 19901262, 21166921
- PRPF40A: ExTRI2; PMID 9794404
- PRR13: ExTRI2; PMID 30478740
- PRRT2: ExTRI2 (2 up, 1 down); PMID 25990241, 15616014, 32646046, 24244864
- PRSS8 (serine protease 8): ExTRI2; PMID 15610243
- PSMB5: ExTRI2; PMID 36915576
- PSMB8 (proteasome 20S subunit beta 8): ExTRI2; PMID 27650182
- PSMB9: ExTRI2, TRRUST (5 up, 0 down); PMID 18694960, 27650182, 22711534, 24116146, 7699330, 33572814
- PSMD4 (proteasome 26S subunit ubiquitin receptor, non-ATPase 4): ExTRI2; PMID 29899863
- PSMD5: ExTRI2; PMID 22921402
- PSME3: ExTRI2; PMID 26776519
- PTAFR: ExTRI2, TRRUST, DoRothEA_A (10 up, 0 down); PMID 11502209, 24612488, 9297561, 7802642, 10403752, 36682417, 15576632, 11171098 and 1 more
- PTGDS: ExTRI2, TRRUST (2 up, 0 down); PMID 19094210, 28794232
- PTGER3: ExTRI2 (2 up, 0 down); PMID 25333975, 36900191
- PTGES: ExTRI2, TRRUST (22 up, 1 down); PMID 17928629, 12860389, 20546888, 20398340, 32094439, 29440395, 28711625, 23439561 and 11 more
- PTGFR: ExTRI2, TRRUST (3 up, 0 down); PMID 16855208
- PTGS1: ExTRI2, TRRUST (7 up, 1 down); PMID 19570036, 22449386, 19864602, 10964107, 9893042, 9680006, 9520467, 12433922 and 1 more
- PTGS2: ExTRI2, TRRUST, TFactS, NTNU Curated, DoRothEA_A (1359 up, 89 down); PMID 10827178, 12471036, 15368354, 15387324, 15547942, 15555528, 15997464, 16624933 and 1342 more
- PTH: ExTRI2 (3 up, 0 down); PMID 33912936
- PTH1R: ExTRI2 (2 up, 0 down); PMID 37159501
- PTHLH (parathyroid hormone like hormone): ExTRI2, TRRUST, NTNU Curated, DoRothEA_A (6 up, 0 down); PMID 17554373, 22451941, 23577181, 27040945, 15450387, 18089816
- PTK2: ExTRI2 (18 up, 2 down); PMID 20006625, 15157737, 24486402, 27573547, 21269258, 23318455, 22934705, 23533599 and 11 more
- PTK2B: ExTRI2; PMID 21343351
- PTN: ExTRI2; PMID 30497491
- PTPN1: ExTRI2 (9 up, 1 down); PMID 21483233, 23139353, 27984084, 22580159, 18281274, 24204775, 29890336, 23612372
- PTPN11: ExTRI2 (4 up, 0 down); PMID 28460481, 28729690, 36766855
- PTPN2: ExTRI2; PMID 21115548
- PTPN3 (protein tyrosine phosphatase non-receptor type 3): ExTRI2 (2 up, 0 down); PMID 33137650
- PTPN6: ExTRI2, TRRUST; PMID 18948549, 37554440
- PTPRG: ExTRI2; PMID 29180649
- PTPRO: ExTRI2 (2 up, 0 down); PMID 24128416, 25034527, 31448453
- PTTG1: ExTRI2; PMID 24213573
- PTX3: ExTRI2, TFactS (26 up, 3 down); PMID 25797258, 22447522, 33617838, 30268796, 28489600, 18162608, 26644796, 35615145 and 17 more
- PVR: ExTRI2; PMID 23349877
- PYCARD: ExTRI2; PMID 37498354
- PYY: ExTRI2; PMID 27405092
- QPCT: ExTRI2 (2 up, 0 down); PMID 23183267, 28739588, 31534544
- RAB10: ExTRI2; PMID 37313303
- RAC1: ExTRI2 (6 up, 0 down); PMID 27109029, 34906547, 35965500, 26476350, 30347077
- RACK1: ExTRI2 (4 up, 1 down); PMID 23905995, 14645685, 34621174, 23555900, 33311444, 30849478
- RAD51: ExTRI2; PMID 35689636, 25310191
- RAD51AP1: ExTRI2; PMID 37962862
- RAP1A: ExTRI2 (4 up, 0 down); PMID 29764501, 35288557
- RAP1B: ExTRI2; PMID 31877303
- RARA: ExTRI2; PMID 25886043
- RARG: ExTRI2; PMID 36387933
- RARRES2 (retinoic acid receptor responder 2): ExTRI2; PMID 28931177
- RASAL2: ExTRI2; PMID 35134322
- RASGEF1B: ExTRI2 (3 up, 0 down); PMID 32866686
- RASSF5: ExTRI2; PMID 32690868, 26986513
- RB1: ExTRI2 (2 up, 0 down); PMID 20111699, 27553713
- RBBP4: ExTRI2; PMID 17244783
- RBM3: ExTRI2; PMID 33460967, 32972335
- RCAN1 (regulator of calcineurin 1): ExTRI2 (4 up, 1 down); PMID 24359503, 35204088, 17641395, 34332425
- RCN1: ExTRI2; PMID 28319095
- REL: ExTRI2, TFactS (8 up, 2 down); PMID 21734074, 7935451, 11907233, 8241021, 25472883, 27649781, 29464041, 18334025 and 2 more
- RELB: ExTRI2, GEREDB, NTNU Curated (26 up, 2 down); PMID 19020113, 17446175, 20844054, 11753650, 27353028, 31510045, 20811049, 17369819 and 35 more
- REN: ExTRI2 (2 up, 2 down); PMID 15857826, 32213463, 26881238
- RET: ExTRI2; PMID 27432185
- RETNLB: ExTRI2; PMID 33828480
- REXO2: ExTRI2; PMID 19502793, 34632498
- RGCC (regulator of cell cycle): ExTRI2; PMID 26134570
- RGS16: ExTRI2; PMID 11279141
- RGS4: ExTRI2, TRRUST (7 up, 0 down); PMID 18260825, 22545125, 19369446, 19945517
- RHOA (ras homolog family member A): ExTRI2 (9 up, 0 down); PMID 19602845, 20006706, 29377108, 30848088, 16402387, 29091886, 20410611, 29390073
- RHOB: ExTRI2 (2 up, 0 down); PMID 22227305, 22869204, 34557203
- RHOG: ExTRI2 (2 up, 0 down); PMID 31148579
- RICTOR: ExTRI2 (2 up, 0 down); PMID 26500094
- RIGI: ExTRI2 (5 up, 0 down); PMID 30341420, 35891444, 29474875, 35242239, 28077651, 35748353
- RIPK1: ExTRI2 (6 up, 0 down); PMID 26453509, 32605153, 35772362, 32961826, 27110557, 34071938, 28628031, 11551959 and 2 more
- RIPK2: ExTRI2, TRRUST, DoRothEA_A (8 up, 0 down); PMID 19693652, 23918989, 37914353, 32561685, 11551959
- RNASE3: ExTRI2; PMID 17332440
- RNASE7: ExTRI2; PMID 21048787
- RNF115: ExTRI2; PMID 28122985
- RNF126: ExTRI2; PMID 36563124
- RNF145: ExTRI2; PMID 35365168
- RNF183: ExTRI2 (2 up, 1 down); PMID 35715412, 35121737
- RNF2 (ring finger protein 2): ExTRI2; PMID 34120140
- RNF31: ExTRI2 (2 up, 0 down); PMID 32123171, 20614026, 24634492
- RNLS: ExTRI2 (5 up, 0 down); PMID 33338501, 27333047, 25171187
- RO60: ExTRI2; PMID 35909659
- ROBO4 (roundabout guidance receptor 4): ExTRI2; PMID 28381804
- ROCK1: ExTRI2; PMID 24357726, 31002128
- ROCK2: ExTRI2 (5 up, 0 down); PMID 29269245, 15276023, 26268439
- ROR1: ExTRI2 (3 up, 0 down); PMID 29292499, 28790171, 31992855
- ROR2: ExTRI2; PMID 34542891
- RPA2 (replication protein A2): ExTRI2; PMID 28007956
- RPL6: ExTRI2 (4 up, 0 down); PMID 12031506
- RPS6KA1: ExTRI2; PMID 21420233
- RPS6KA4: ExTRI2 (2 up, 0 down); PMID 23599020
- RPS6KA5: ExTRI2 (3 up, 0 down); PMID 22312446, 22733812, 21420233
- RPS6KB1: ExTRI2; PMID 19433583
- RRAS: ExTRI2; PMID 11279141
- RSAD2: ExTRI2 (2 up, 0 down); PMID 16982913, 23804715
- RUNX1: ExTRI2; PMID 37575259
